Methylstyrylpyron
KEGG compound C12090

Properties
  Formula: C14H12O4
  Exact mass: 244.0736
  Mol weight: 244.2427

Cross-references
  PubChem: 14239
  ChEBI: 29629
  NIKKAJI: J2.780.252D
